L-methionine biosynthesis via salvage pathway in Escherichia fergusonii (strain ATCC 35469 / DSM 13698 / CCUG 18766 / IAM 14443 / JCM 21226 / LMG 7866 / NBRC 102419 / NCTC 12128 / CDC 0568-73)

Class: Amino-acid biosynthesis

Sub-pathway: S-methyl-5-thio-alpha-D-ribose 1-phosphate from S-methyl-5'-thioadenosine (hydrolase route)
Step 1 of 2: 5'-methylthioadenosine/S-adenosylhomocysteine nucleosidase, gene mtnN (EFER_0182), UniProt B7LWC0, EC 3.2.2.9
  S-adenosyl-L-homocysteine + H2O = S-(5-deoxy-D-ribos-5-yl)-L-homocysteine + adenine [RHEA:17805]
  S-methyl-5'-thioadenosine + H2O = 5-(methylsulfanyl)-D-ribose + adenine [RHEA:13617]
  5'-deoxyadenosine + H2O => 5-deoxy-D-ribose + adenine [RHEA:29859]
  Evidence for the pathway: by sequence model
